centromeric protein E
KEGG ortholog K11498
Symbol: CENPE, KIF10

[Pathways]
* Motor proteins (map04814)

[Diseases]
* Primary microcephaly (H00269)

[Functional classification]
* KEGG Orthology (KO) > Brite Hierarchies > Protein families: metabolism > Protein phosphatases and associated proteins
* KEGG Orthology (KO) > Brite Hierarchies > Protein families: genetic information processing > Chromosome and associated proteins
* Protein phosphatases and associated proteins > Protein serine/threonine phosphatases > Phosphoprotein phosphatases (PPPs) > Protein phosphatase-1 > PP1-interacting proteins (PIPs)
* Chromosome and associated proteins > Eukaryotic type > Centromeric chromatin formation proteins > Kinetochore proteins > Centromere proteins
* Chromosome and associated proteins > Eukaryotic type > Centromeric chromatin formation proteins > SAC (spindle assembly checkpoint) factors > Motor proteins

[Genes in model organisms]
* Homo sapiens (human): CENPE
* Mus musculus (house mouse): Cenpe
* Drosophila melanogaster (fruit fly): cana, cmet
* Arabidopsis thaliana (thale cress): HIK, AT1G21730, ZCF125, AT2G21300, AT2G21380, AT3G10180, AT3G12020, TES, AT3G51150, AT4G24170, AT4G38950, AT4G39050, AT5G06670, AT5G42490, AT5G66310
* Rattus norvegicus (rat): Cenpe
* Danio rerio (zebrafish): cenpe
* Schizosaccharomyces pombe (fission yeast): tea2
* Oryza sativa japonica (Japanese rice): 136351883, DBS1, 4330136, KIN7C, K16, K23, 4346235, KIN7J, KIN7K, KIN7L, 9268532, 9271714

[References]
* Liu D et al. Human NUF2 interacts with centromere-associated protein E and is essential for a stable spindle microtubule-kinetochore attachment. J Biol Chem 282:21415-24 (2007) doi:10.1074/jbc.M609026200
